dbx2 (ZFIN:ZDB-GENE-000128-13)
GO-CAM causal activity model. Organism: Danio rerio.

Annotated activities:
- dbx2 acts causally upstream of or within swimming behavior [mutant phenotype: PMID 26056227]